LiuR regulon
Azoarcus sp. EbN1, RegPrecise 3

Biological process: Branched-chain amino acid degradation
Regulator family: MerR
Regulator locus tag: ebA3634
Regulog: LiuR - Various betaproteobacteria
Regulator type: Transcription factor
Regulation mode: repressor
Size: 2 genes in 2 operons
Method: comparative genomics reconstruction; positions are relative to the first gene's start codon

Regulated operons:
- paaH. Site: GTTGACGTTGACGTCAAC at -78 (score 5.9). Genes: paaH (ebA5126): Short-chain dehydrogenase/reductase SDR.
- acsA. Site: CATGACGTTGACGTCAAC at -202 (score 5.3). Genes: acsA (ebA1206): Acyl-coenzyme A synthetases/AMP-(fatty) acid ligases.
